Candidate Homo sapiens genes, from OCR of the figure and alias matching: IL6, GRB2, RAF1, ELK1, ATF2, STAT1, MAPKAPK2, MAPKAPK5, MAPKAPK3

Caption: This diagram represents a schematic overview of the MAPK pathway, comprising three principal activation branches: RTK, ERK, JNK activation nodes. The binding of specific ligands to the RTK receptor initiates the phosphorylation of the RAS complex, subsequently activating the TPL2 factor. This TPL2 factor then converges with the ERK pathway, sequentially activating MEK 1,2, ERK1,2, which translocates intranuclearly and stimulates various transcriptional processes. External stress stimuli induce the activation of MTK1, DLK, TAO1/2 complexes leading to phosphorylation of JNK 1-3. JNK 1-3 operates at a nuclear level, modulating transcription factors. Furthermore, JNK receptor activation exerts downregulation effects on various factors, including MAP3k and MKK3,6. This cascade culminates in the phosphorylation of p38 α,β,γ,δ, facilitating its nuclear translocation and the regulation of multiple transcription factors. Regulatory negative feedback mechanisms interconnect the RTK, ERK, and JNK pathways, finely tuning the cellular response to MAPK pathways by either downregulating or upregulating specific cellular processes. MAPK, Mitogen-activated protein kinases; RTK, receptor tyrosine kinases; ERK, extracellular signal-regulated kinase; JNK, Janus kinases; TPL2, Tumor progression locus 2; MEK1,2, Mitogen-Activated Protein Kinase Kinase 1 and 2; ERK1,2, Extracellular Signal-Regulated Kinase 1 and 2; MTK1, MAP3K Protein Kinase 1; DLK, Dual Leucine Zipper Kinase; TAO1/2, Thousand And One Kinase 1 and 2; JNK1-3, c-Jun N-terminal Kinases 1, 2, and 3; MAP3K, Mitogen-Activated Protein Kinase Kinase Kinase; MKK3,6, Mitogen-Activated Protein Kinase Kinase 3 and 6; p38, p38 Mitogen-Activated Protein Kinase α,β,γ,δ
Paper: Interplay of epilepsy and long-term potentiation: implications for memory. Luis A. Marin-Castañeda, et al. Front Neurosci. 2024;18(NA). PMC11760605, F2
Pathway figure: This diagram represents a schematic overview of the MAPK pathway, comprising three principal activation branches: RTK, ERK, JNK activation nodes
